Possible Homo sapiens genes, matched automatically to the figure's text: SRC, EIF4E, EGFR

Caption: Candidalysin is secreted into an invasion pocket formed by C. albicans hyphae. Candidalysin intercalates into the host cell membrane and stimulates the release of EGFR ligands, which induces ERK1/2 activation downstream of EGFR, resulting in c-Fos activation and the release of the neutrophil-activating chemokines GM-CSF and G-CSF. Through a parallel pathway, candidalysin also activates p38, resulting in IL-6 release and Hsp27 phosphorylation. p38 activation is not triggered by EGFR but by two selective and independent pathways that differentially control p38 signaling outputs. MKK3/6 promote IL-6 release, whereas Src triggers p38-induced EGFR phosphorylation independent of ligand binding. Both Src and MKK3/6 promote p38-dependent Hap27 phosphorylation. Created with BioRender.com
Paper: The Candida albicans toxin candidalysin mediates distinct epithelial inflammatory responses through p38 and EGFR-ERK pathways. Spyridoula-Angeliki Nikou, et al. Sci Signal. ;15(728):eabj6915-eabj6915. PMC7612652, F8
Pathway figure: Graphical summary
